AcrR regulon
Erwinia amylovora ATCC 49946, RegPrecise 3

Biological process: Multidrug resistance
Effector: Rhodamine 6G; Ethidium bromide; Proflavin
Regulator family: TetR
Regulator locus tag: EAM_1018
Regulog: AcrR - Enterobacteriales
Regulator type: Transcription factor
Regulation mode: repressor
Size: 3 genes in 2 operons
Method: comparative genomics reconstruction; positions are relative to the first gene's start codon

Regulated operons:
Operon acrA-acrB
  Site: TACATACATTTGCGAATGTATGTA at -105 (score 7.8)
  acrA (EAM_1017): acriflavine resistance protein A
  acrB (EAM_1016): acriflavin resistance protein B
Operon acrR
  Site: TACATACATTCGCAAATGTATGTA at -52 (score 7.3)
  acrR (EAM_1018): acrAB operon repressor
